compactin biosynthetic gene cluster from Penicillium citrinum (MIBiG BGC0000039)

Organism: Penicillium citrinum (NCBI taxon 5077)
Biosynthetic class: PKS
Locus: AB072893.1
Annotation: completeness unknown, quality questionable.

Compounds
- compactin: C23H36O6, 408.2512 Da; SMILES CC[C@H](C)C(=O)O[C@H]1CCC=C2C=C[C@H](C)[C@H](CC[C@@H](O)C[C@@H](O)CC(O)=O)[C@@H]12; database ids npatlas:NPA018102, pubchem:64715

Genes, in cluster order
- mlcH (BAC20561.1; 418 aa, + strand): transesterase. predicted role: biosynthetic, additional
- mlcG (BAC20562.1; 362 aa, - strand): enoyl reductase. predicted role: biosynthetic, additional; domain order PKS_ER
- mlcF (BAC20563.1; 251 aa, + strand): oxidoreductase
- mlcA (BAC20564.1; 3032 aa, - strand): polyketide synthase. predicted role: biosynthetic; domain order PKS_KS(Iterative-KS) - PKS_AT - PKS_DH - cMT - PKS_KR - PKS_PP - Condensation_LCL
- mlcC (BAC20565.1; 518 aa, + strand): cytochrome P450. predicted role: biosynthetic, additional; domains p450
- mlcB (BAC20566.1; 2563 aa, - strand): polyketide synthase. predicted role: biosynthetic; domain order PKS_KS(Iterative-KS) - PKS_AT - PKS_DH - cMT - PKS_ER - PKS_KR - PKS_PP
- mlcD (BAC20567.1; 1173 aa, + strand): HMG-CoA reductase. predicted role: biosynthetic, additional
- mlcE (BAC20568.1; 553 aa, - strand): efflux pump. predicted role: transport
- mlcR (BAC20569.1; 459 aa, - strand): transcription factor

References: PMID 12172803, PMID 12242508, PMID 18667169, PMID 12436257